SRPK2 (Homo sapiens): relations recorded in PhosphoSitePlus

SRPK2 controls phosphorylation of ACIN1 [PMID 17287340, 18559500, 19592491, 20068231]; LGMN [PMID 28826672]; MAPT [PMID 9614189, 9832145, 10090741, 11104762, 11520988, 12387894 and 42 more].
SRPK2 has its phosphorylation controlled by AKT1 [PMID 16964243, 18691976, 19592491, 20071362, 24275569, 25159151 and 2 more]; CSNK1A1 [PMID 16964243, 18669648, 18691976, 19413330, 19651622, 19690332 and 23 more]; RPS6KB1 [PMID 16964243, 18669648, 18691976, 19413330, 19651622, 19690332 and 25 more].